# Pecam1 (platelet/endothelial cell adhesion molecule 1)

Organism: Mus musculus
Source: PhosphoSitePlus regulatory sites

Modified sites with a known effect (2):
- Y679 phosphorylation: PQNMDVEyTEVEVSS | function: molecular association, regulation | protein binding: SHP-2 (induced); SHP-1 (induced) | note: Y679 A.K.A. Y663 | PMID 9624175
- Y702 phosphorylation: TRATETVySEIRKVD | function: molecular association, regulation | process: cell adhesion, altered | protein binding: SHP-2 (induced); SHP-1 (induced) | note: Y702 A.K.A. Y686; induces switch from heterophilic to homophilic cell-cell aggregation | PMID 9298995; 9624175

Protein type: Cell adhesion; Cell development/differentiation; Membrane protein, integral; Motility/polarity/chemotaxis
UniProt: Q08481
